# S15 regulon

Organism: Haemophilus parasuis SH0165
Source: RegPrecise 3
Regulator type: RNA regulatory element
Size: 1 genes in 1 operons
Method: comparative genomics reconstruction; positions are relative to the first gene's start codon

Regulated operons:
Operon rpsO
  Element: GTGTCGTAGCTGAAT... at -67 (score 105.7)
  rpsO (HAPS_1131): SSU ribosomal protein S15p (S13e)

Biological process: Ribosome biogenesis
Regulator family: RF00114
Regulog: S15 - Pasteurellales
